arogenate/prephenate dehydratase
KEGG ortholog K05359
Symbol: ADT, PDT
EC: 4.2.1.91, 4.2.1.51

## Reactions catalysed
L-Arogenate <=> L-Phenylalanine + H2O + CO2 (R00691)
Prephenate <=> Phenylpyruvate + H2O + CO2 (R01373)

## Pathways
Phenylalanine, tyrosine and tryptophan biosynthesis (map00400)
Metabolic pathways (map01100)
Biosynthesis of secondary metabolites (map01110)
Biosynthesis of amino acids (map01230)

## Modules
Phenylalanine biosynthesis, chorismate => phenylpyruvate => phenylalanine (M00024)
Phenylalanine biosynthesis, chorismate => arogenate => phenylalanine (M00910)

## Functional classification
Enzymes > 4. Lyases > 4.2  Carbon-oxygen lyases > 4.2.1  Hydro-lyases > 4.2.1.51  prephenate dehydratase
Enzymes > 4. Lyases > 4.2  Carbon-oxygen lyases > 4.2.1  Hydro-lyases > 4.2.1.91  arogenate dehydratase

## Genes in model organisms
Arabidopsis thaliana (thale cress): ADT6, ADT1, PD1, ADT2, ADT4, ADT5
Oryza sativa japonica (Japanese rice): 107277184, 4332477, 4335756, MTR1, 4347875, 4347877, 4349157, 9268104

## Cross-references
GO: 0047769 0004664

## References
Cho MH et al. Phenylalanine biosynthesis in Arabidopsis thaliana. Identification and characterization of arogenate dehydratases. J Biol Chem 282:30827-35 (2007) doi:10.1074/jbc.M702662200
